Regulon: SCO3013 regulon
Species: Streptomyces coelicolor A3(2)
Database: Abasy Atlas

Activated targets (22):
- SCO2716: weak evidence
- SCO2717: weak evidence
- SCO2718: weak evidence
- SCO2719: weak evidence
- SCO6684, ABC transporter ATP-binding protein: weak evidence
- SCO6685, two-component system response regulator: weak evidence
- SCO2699: weak evidence
- SCO6683, ABC transporter ATP-binding protein: weak evidence
- SCO6681, serine/threonine protein kinase: weak evidence
- SCO6029, two-component regulator: strong evidence
- SCO7257: weak evidence
- SCO2705: weak evidence
- SCO5116: weak evidence
- SCO5115: weak evidence
- SCO5114: weak evidence
- SCO5113: weak evidence
- SCO5112: weak evidence
- ramS (SCO6682), hypothetical protein: weak evidence
- SCO1674: weak evidence
- SCO1675: weak evidence
- SCO5819, sporulation transcription factor, WhiH: weak evidence
- SCO1800: weak evidence

Repressed targets (1):
- SCO1489, DNA-binding protein: strong evidence
